Relations of Homo sapiens SHISAL2B in Comparative Toxicogenomics Database, through Pathway Commons

SHISAL2B is affected by aldehyde [PMID 25014914]; benzo[a]pyrene [PMID 27901495]; benzo[e]pyrene [PMID 30157460]; butanal [PMID 26079696]; cadmium dichloride [PMID 26472689]; methapyrilene [PMID 30157460]; pentanal [PMID 26079696]; propanal [PMID 26079696].